MNXR186554: reaction in the MetaNetX namespace

Reaction: acetyl-CoA + CO2 + H(+) + 2 Reduced-ferredoxins = pyruvate + 2 Oxidized-ferredoxins + CoA
Mass and charge balanced.
Compounds:
- acetyl-CoA (MNXM1104266; chebi:57288), C23H34N7O17P3S, charge -4, SMILES CC(=O)SCCNC(=O)CCNC(=O)[C@H](O)C(C)(C)COP(=O)([O-])OP(=O)([O-])OC[C@H]1O[C@@H](N2C=NC3=C2N=CN=C3N)[C@H](O)[C@@H]1OP(=O)([O-])[O-]
- CO2 (MNXM13; chebi:16526), CO2, charge 0, SMILES O=C=O
- H(+) (MNXM1; mnx:PROTON), H, charge 1, SMILES [H+]
- Reduced-ferredoxins (MNXM681091; seedM:cpd28082), Fe2S2*8, charge 5, SMILES [*][*][Fe+2]1([*][*])S[Fe+3]([*][*])([*][*])S1
- pyruvate (MNXM23; chebi:15361), C3H3O3, charge -1, SMILES CC(=O)C(=O)[O-]
- Oxidized-ferredoxins (MNXM588581; seedM:cpd27757), Fe2S2*8, charge 6, SMILES [*][*][Fe+3]1([*][*])S[Fe+3]([*][*])([*][*])S1
- CoA (MNXM727276; chebi:57287), C21H32N7O16P3S, charge -4, SMILES CC(C)(COP(=O)([O-])OP(=O)([O-])OC[C@H]1O[C@@H](N2C=NC3=C2N=CN=C3N)[C@H](O)[C@@H]1OP(=O)([O-])[O-])[C@@H](O)C(=O)NCCC(=O)NCCS

The same reaction in each source database:
- ModelSEED rxn45876: CoA + Pyruvate + 2 Oxidized-ferredoxins = CO2 + Acetyl-CoA + H+ + 2 Reduced-ferredoxins
